Pathway figure: Relevance of NMDA receptor localization composed of NR1/NR2A or NR1/NR2B assemblies
Paper: Non-synaptic receptors and transporters involved in brain functions and targets of drug treatment. ES Vizi, et al. Br J Pharmacol. 2010 Jun;160(4):785-809. PMC2935987, F3
Text mining of the figure suggests these Homo sapiens genes: SLC1A6, SLC1A1, SLC1A2, SLC1A3

Caption: Relevance of NMDA receptor localization composed of NR1/NR2A or NR1/NR2B assemblies. It was proposed that NR1/NR2A receptors, which have a lower affinity for glutamate and glycine than NR1/NR2B receptors (), reside in the synapse, while NR1/NR2B receptors are located at extrasynaptic sites. However, it has been shown that this separation evolves only during postnatal development when the NR1/NR2B receptors exchange for NR1/NR2A receptors in the synapse (). This dynamic view of NMDA receptor subtypes was completed by the observation that NMDA receptors can move laterally between synaptic and extrasynaptic sites within the plasma membrane (; ). Groc et al. have shown that NR1/NR2A assemblies diffuse laterally more than two order of magnitude slower than NR1/NR2B receptors (; ; see thick purple and thin green arrows representing the mobility of NR1/NR2A and NR1/NR2B assemblies, respectively). The different subcellular locations of NR1/NR2A and NR1/NR2B assemblies determine the source of glutamate being able to activate these receptors. While the NR1/NR2A assemblies are activated by glutamate released in the synapse, the origin of glutamate activating NR1/NR2B assemblies can be: (i) the spillover of synaptic glutamate following high frequency stimulation (; ), (ii) the reversal of glutamate transporters (EAAT1-4) mainly in neurons (), (iii) the vesicular glutamate release from glial processes in the tripartite synapses (; ). The latter is the basis of glia-neuron interaction and can affect both the presynaptic and postsynaptic NR1/NR2B assemblies and either enhances synaptic strength or mediates slow inward currents, respectively (; ). Functions of synaptic NR1/NR2A and extrasynaptic NR1/NR2B receptors are opposing to some extent (): (i) NR1/NR2A promote, while NR1/NR2B inhibit AMPA receptor trafficking (), (ii) NR1/NR2A induces the neuroprotective CREB (cAMP response element binding protein) pathway, while NR1/NR2B shuts it down and promotes neuronal death (), (iii) NR1/NR2A induces long-term potentiation, while NR1/NR2B seems to be relevant in long-term depression (; ).
